S-adenosyl-L-methionine biosynthesis in Bordetella parapertussis (strain 12822 / ATCC BAA-587 / NCTC 13253)

Class: Amino-acid biosynthesis

Sub-pathway: S-adenosyl-L-methionine from L-methionine
Step 1 of 1: S-adenosylmethionine synthase, gene metK (BPP0192), UniProt Q7W200, EC 2.5.1.6
  L-methionine + ATP + H2O = S-adenosyl-L-methionine + phosphate + diphosphate [RHEA:21080]
  Cofactors: Mg(2+), K(+)
  Location: Cytoplasm
  Function: Catalyzes the formation of S-adenosylmethionine (AdoMet) from methionine and ATP. The overall synthetic reaction is composed of two sequential steps, AdoMet formation and the subsequent tripolyphosphate hydrolysis which occurs prior to release of AdoMet from the enzyme.
  Evidence for the pathway: by sequence model
